MNXR184593: reaction in the MetaNetX namespace

Reaction: 3-Prime-Nucleoside-Monophosphates (MNXM744339) + H2O (WATER) = Nucleosides (MNXM96970) + phosphate (MNXM9)
Mass and charge balanced.
Compounds:
- 3-Prime-Nucleoside-Monophosphates (MNXM744339; seedM:cpd37014), C5H7O6P*2, charge -2, SMILES [*][C@@H]1[C@H](OP(=O)([O-])[O-])[C@@H](CO)O[C@H]1[*]
- H2O (WATER; mnx:WATER), H2O, charge 0, SMILES [H]O[H]
- Nucleosides (MNXM96970; seedM:cpd27688), C5H8O3*2, charge 0, SMILES [*][C@@H]1[C@H](O)[C@@H](CO)O[C@H]1[*]
- phosphate (MNXM9; chebi:43474), HO4P, charge -2, SMILES [H]OP(=O)([O-])[O-]
EC numbers: 3.1.3.31 (Deleted entry)

The same reaction in each source database:
- ModelSEED rxn42410: H2O + 3-Prime-Nucleoside-Monophosphates = Phosphate + Nucleosides
